NSG2, Nsg2p (Saccharomyces cerevisiae S288c)
============================================

Lipid-related gene in the LIPID MAPS Proteome Database (LMP007227). Gene ID 855566. UniProt P53898.

Synonyms: -
Function: Stabilizes the HMG-CoA reductase HMG2 by preventing its HRD1-dependent degradation. Binds directly to the sterol-sensing domain (SSD)-containing transmembrane region of HMG2, promoting its folding to protect it from degradation
Function: Stabilizes the HMG-CoA reductase HMG2 by preventing its HRD1-dependent degradation. Binds directly to the sterol-sensing domain (SSD)-containing transmembrane region of HMG2, promoting its folding to protect it from degradation. {ECO:0000269 PubMed:16270032}.
Similarity: To yeast YHR133c
Similarity: To yeast YHR133c. {ECO:0000305}.
Subcellular Location: Endoplasmic reticulum membrane {ECO:0000269 PubMed:14562095, ECO:0000269 PubMed:16270032}; Multi- pass membrane protein {ECO:0000269 PubMed:14562095, ECO:0000269 PubMed:16270032}.
Subcellular Location: Endoplasmic reticulum membrane ; Multi- pass membrane protein {ECO:0000269 PubMed:14562095, ECO:0000269 PubMed:16270032}.
GO function: unfolded protein binding (IMP)
GO process: sterol biosynthetic process (IGI)
GO component: endoplasmic reticulum (IEA); integral component of membrane (IEA)
Domains: Insulin-induced protein family